Ifi202a (MGI:MGI:1347080)
GO-CAM causal activity model. Organism: Mus musculus.

Annotated activities:
- MGI:1347080 has protein binding; input Trp53bp1 [PMID 8910340]